Protein lipoylation via endogenous pathway in Aspergillus fischeri (strain ATCC 1020 / DSM 3700 / CBS 544.65 / FGSC A1164 / JCM 1740 / NRRL 181 / WB 181) (Neosartorya fischeri)

Class: Protein modification

Sub-pathway: protein N(6)-(lipoyl)lysine from octanoyl-[acyl-carrier-protein]
Step 2 of 2: Lipoyl synthase, mitochondrial, gene NFIA_070700, UniProt A1D855, EC 2.8.1.8
  [[Fe-S] cluster scaffold protein carrying a second [4Fe-4S](2+) cluster] + N(6)-octanoyl-L-lysyl-[protein] + 2 oxidized [2Fe-2S]-[ferredoxin] + 2 S-adenosyl-L-methionine + 4 H(+) = [[Fe-S] cluster scaffold protein] + N(6)-[(R)-dihydrolipoyl]-L-lysyl-[protein] + 4 Fe(3+) + 2 hydrogen sulfide + 2 5'-deoxyadenosine + 2 L-methionine + 2 reduced [2Fe-2S]-[ferredoxin] [RHEA:16585]
  Cofactors: [4Fe-4S] cluster
  Location: Mitochondrion
  Evidence for the pathway: by sequence model
